Pathway figure: Epigenetic regulation of inflammation by microRNAs in post‐infectious bronchiolitis obliterans
Paper: Epigenetic regulation of inflammation by microRNAs in post‐infectious bronchiolitis obliterans. Ruth P Duecker, et al. Clin Transl Immunology. 2022;11(2):e1376. PMC8859819, F4
Candidate Homo sapiens genes, from OCR of the figure and alias matching: IL25, TNFSF9, OSMR, IFNA21, IL22, CD27, CAT, BCL6, IFNAR1, EPOR, IL6ST, IRS2, IL17A, BCL2L11, ATG12, PIK3CD, CCR7, CCL26, SIRT1, IRS1, SOS1, CCL24, CCL20, FLT3, CREBBP, CCL2, SKP2, FOXO3, KRAS, KIT, CCR9, CXCL8, CXCL2, CCL19, FOXG1, SKP1, CXCL3, RPS6KB1, IGF1R, KDR, VEGFA, CCR2, CCR4, ROCK1, CXCR2, PPBP, CXCL16, CCL25, ACKR3, DCN, SMURF2, TGFBR2, TGFBR1, BMP2, ZFYVE16, NOG, ACVR1, ACVR2B, BMPR2, SMAD5, BMPR1A, TNFRSF10D, BMP5, INHBE, INHBA, GDF5
Candidate Mus musculus genes, from OCR of the figure and alias matching: Il25, Tnfsf9, Osmr, Il22, Cd27, Cat, Bcl6, Ifnar1, Epor, Il6st, Irs2, Il17a, Bcl2l11, Atg12, Pik3cd, Ccr7, Ccl26, Sirt1, Irs1, Sos1, Ccl24, Ccl20, Flt3, Crebbp, Ccl2, Skp2, Foxo3, Kras, Kit, Ccr9, Cxcl2, Ccl19, Foxg1, Skp1, Cxcl3, Rps6kb1, Igf1r, Kdr, Vegfa, Ccr2, Ccr4, Rock1, Cxcr2, Ppbp, Cxcl16, Ccl25, Ackr3, Dcn, Smurf2, Tgfbr2, Tgfbr1, Bmp2, Tgfb2, Zfyve16, Nog, Acvr1, Acvr2b, Smad5, Bmpr1a, Bmp5, Inhbe, Inhba, Gdf5

Caption: Interaction of miRNA targets. STRING diagram of target protein‐protein interaction of the miR‐335‐5p target proteins in cytokine‐cytokine receptor interaction (red bullets), miR‐186‐5p protein targets in the TGF‐β signalling pathway (green bullets) and miR‐30b/c‐5p target proteins in the FoxO signalling pathway (blue bullets). Lines indicate interaction evidence.
